# hsa-miR-3074-5p
Organism: Homo sapiens
Identifier: MIMAT0019208

Regulation collected from pathway and interaction resources:
1. RELA (Transcription factor p65) induces transcription of hsa-miR-3074-5p [TransmiR; PMID 26687158]